EC 3.5.2.6: beta-lactamase (BRENDA) (part 41 of 44)
Reaction: A beta-lactam + H2O = a substituted beta-amino acid

Purification:
- 4 enzymes: beta-lactamase A-D; Staphylococcus aureus [Zygmunt 1992]
- ammonium sulfate precipitation, Sephadex G75 gel filtration, and DEAE-cellulose column chromatography; Neisseria gonorrhoeae [de Castillo 2006]
- beta-lactamase A; Streptomyces albus [Dideberg 1987]
- beta-lactamases CTX-M-25; Escherichia coli [Munday 2004]
- beta-lactamases CTX-M-26; Klebsiella pneumoniae [Munday 2004]
- CM-Sepharose column chromatography; Escherichia coli [Ishii 2007]
- CMY-1; Klebsiella pneumoniae [Lee 2004]
- CMY-10; Klebsiella pneumoniae [Lee 2004]
- CTX-M-1 wild-type and six derived mutants are purified by affinity chromatography; Escherichia coli [Perez-Llarena 2008]
- DEAE-Sephadex column chromatography and Sephadex G-100 gel filtration; Kluyvera ascorbata [Rodriguez 2007]
- E152C mutant is purified; Aeromonas veronii bv. sobria [Sharma 2008]
- gene macQ, recombinant His-tagged enzyme from Escherichia coli strain Origami 2(DE3) by nickel affinity chromatography; Acidovorax sp. MR-S7 [Kusada 2017]
- glutathione-agarose column chromatography; Pseudomonas aeruginosa [Marchiaro 2007]
- High Load Q Sepharose column chromatography, MonoP HR5/20 column chromatography, and Superdex 75 gel filtration; Mycolicibacterium fortuitum [Sauvage 2006]
- HisTrap Fast Flow column chromatography; Brachyspira pilosicoli [Meziane-Cherif 2008]
- ion-exchange and gel filtration; Pseudomonas aeruginosa [Samuelsen 2008b]
- ion-exchange chromatography; Pectobacterium carotovorum, Burkholderia cenocepacia [Stoczko 2008, Poirel 2009]
- Mono Q Sepharose column chromatography; Chryseobacterium indologenes [Perilli 2006]
- Ni-NTA agarose column chromatography and Superdex 200 Hi-Load gel filtration; Mycobacterium tuberculosis [Hugonnet 2007]
- Ni-NTA column chromatography; Klebsiella pneumoniae [Kontou 2007, Bae 2007]
- Ni2+-loaded HiTrap chelating column chromatography and Superdex 200 gel filtration; Mycobacterium tuberculosis [Wang 2006]
- partially; Stenotrophomonas maltophilia [Denny 2002]
- partially purified; Pseudomonas aeruginosa [Furth 1975]
- Q sepharose column chromatography; Fusobacterium nucleatum [Voha 2006]
- Q Sepharose column chromatography, SP-Sepharose column chromatography, and gel filtration; Stenotrophomonas maltophilia [Nauton 2008]
- Q-Sepharose column chromatography and S-Sepharose column chromatography; Achromobacter xylosoxidans [Doi 2008]
- recombinant active N-terminally His6-tagged wild-type and mutant enzymes from Escherichia coli by nickel affinity chromatography to homogeneity; Klebsiella pneumoniae [Kumar 2019]
- recombinant cobalt-cobtaining enzyme from Escherichia coli strain BL21(DE3) by cobalt affinity chromatography; Pseudomonas aeruginosa [Aitha 2014]
- recombinant enzyme from Escherichia coli; Aliivibrio salmonicida [Kristiansen 2015]
- recombinant enzyme from Escherichia coli strain BL21(DE3) by ultrafiltration and anion exchange chromatography; Pseudomonas otitidis [Borgianni 2015]
- recombinant enzyme from Escherichia coli, 31.3fold by ammonium sulfate precipitation and Zn2+-affinity chromatography; [Haemophilus] ducreyi [Lawung 2001]
- recombinant enzyme IMP-2 from Escherichia coli strain HB101 harboring pBC SK(+) by cation exchange chromatography, ultrafiltration and gel filtration, to over 95% purity; Acinetobacter baumannii [Yamaguchi 2015]
- recombinant His-tagged enzyme from Escherichia coli BL21(DE3)/pLysS by nickel affinity chhromatography and gel filtration; Klebsiella pneumoniae [Oguri 2014]
- recombinant His-tagged enzyme from Escherichia coli strain BL21(DE3) by nickel affinity chromatography and dialysis; Klebsiella pneumoniae [Khan 2014]
- recombinant His-tagged enzyme from Escherichia coli strain BL21(DE3)pLysS by nickel affinity chromatography and two different steps of gel filtration, followed by diafiltration; Serratia marcescens [Wachino 2012]
- recombinant His-tagged selenomethionyl-EstSTR1 from Escherichia coli strain B834 (DE3) by affinity chromatography and gel filtration; uncultured bacterium [Cha 2016]
- recombinant His-tagged wild-type and mutant enzymes from Escherichia coli strain BL21(DE3) by nickel affinity chromatography; Escherichia coli, Mycolicibacterium smegmatis [Avci 2016, Bansal 2017]
- recombinant His6-tagged wild-type and mutant enzymes from Escherichia coli strain BL21(DE3) by nickel affinity chromatography, tag cleavage by thrombin, and gel filtration; Mycobacterium tuberculosis [Hazra 2014]
- recombinant N-terminally His6-tagged enzyme from Escherichia coli strain BL21(DE3) by nickel affinity chromatography, cleavage of the N-terminal His6-tag using recombinant human Rhinovirus 3C protease, and further purification of the untagged protein by affinity chromatography, followed by ultrafiltration; Klebsiella pneumoniae, Acinetobacter baumannii, Escherichia coli [Makena 2015]
- recombinant N-terminally His6-tagged wild-type and mutant enzymes from Escherichia coli by nickel affinity chromatography; Klebsiella pneumoniae [Kumar 2018]
- recombinant wild-type and mutant enzymes from Escherichia coli; Stenotrophomonas maltophilia [Garrity 2004]
- recombinant wild-type and mutant R234K from Escherichia coli BL21(DE3); Pseudomonas aeruginosa [Lim 2001]
- S-Sepharose column chromatography; Serratia fonticola [Fonseca 2007]
- S-Sepharose column chromatography and Q-Sepharose column chromatography; Alkalihalobacillus clausii [Girlich 2007]
- Sephadex G-100 column chromatography, CM-Sepharose column chromatography; Morganella morganii subsp. morganii [Power 2006]
- to homogeneity; Bacteria [Kim 2009]
- use of Ni2+-affinity chromatography; Bacillus anthracis [Schlesinger 2011]
- VIM-6 enzyme is purified from the culture supernatant of 800 ml of stationary-phase culture grown with anion exchange chromatography and gel filtration.; Pseudomonas putida [Koh 2008]
- wild type OXA-1 purified by CM-cellulose chromatography and His6-tagged wild type OXA-1 purified by nickel-affinity chromatography; Escherichia coli [Leonard 2008]

Renaturation:
- refolding of recombinant enzyme from periplasmic protein pellets by resuspension in 5 mL 50 mM Tris buffer, pH 7.8, with addition pf 10 ml 8 M urea; Escherichia coli [Avci 2016]

Application:
- diagnostics (diagnostic utility of the combination of Syn 2190 and cefotetan in a disk test for the detection of clinical isolates of Klebsiella sp. producing plasmid-mediated AmpC beta-lactamases. The sensitivity of this test is 91%, the specificity is 100%, and the reproducibility is 100%); Klebsiella sp. [Black 2005]
- drug development (ZINC01807204 might be useful as a lead molecule for further optimization and development of more potent non beta-lactam inhibitors against KPC-2); Klebsiella pneumoniae [Khan 2014]
- drug development (enzyme BlaC is a rational enzyme target for therapeutic agents in treatment of tuberculosis caused by Mycobacterium tuberculosis); Mycobacterium tuberculosis [White 2019]
- drug development (the PWP triad is an evolutionarily conserved motif unique to class A beta-lactamases aligning its allosteric site and hence is an effective potential target for enzyme regulation and selective drug design); Escherichia coli [Avci 2016]
- drug development (the enzyme is a target for treatment of Mycobacterium abscessus infections); Mycobacteroides abscessus [Dubee 2015]
- medicine (beta-lactamases, which catalyze the inactivation of beta-lactam antibiotics such as penicillins and cephalosporins are of great interest because of their high incidence in pathogenic bacteria); Bacteria [Kim 2009]
- medicine (putative development of a screening of MBL producing strains by routine clinical microbiology laboratories. The detection of the MBL phenotype of resistance is of crucial importance for selecting the most appropriate therapy and applying infection control measures); Enterobacter cloacae, Pseudomonas aeruginosa, Serratia marcescens, Klebsiella pneumoniae [Picao 2008]
- medicine (putative development of a screening of MBL producing strains by routine clinical microbiology laboratories. The detection of the MBL phenotype of resistance is of crucial importance for selecting the most appropriate therapy and applying infection control measures.); Pseudomonas putida [Picao 2008]
- medicine (putative development of a screening of MBL producing strains by routine clinical microbiology laborities. The detection of the MBL phenotype of resistance is of crucial importance for selecting the most appropriate therapy and applying infection control measures); Acinetobacter sp. [Picao 2008]
- pharmacology (enzyme is a target for design of non-beta-lactam, broad-spectrum peptidomimetic enzyme inhibitors); Escherichia coli, Enterobacter cloacae, Bacillus anthracis [Huang 2003]
- synthesis (production of (-)2-azabicyclo[2.2.1]hept-5-en-3-one, which can be converted into carbovir, carbovir is a potent and selective inhibitor of HIV-1); Ralstonia solanacearum [Taylor 1990]
- synthesis (production of 4-amino-cyclopent-2-enecarboxylic acid, which is used as building block in the synthesis of carbocyclic nucleosides of the natural configuration); Microbacterium sp. [Taylor 1997]

Names used:
- VIM-2 belongs to the B1 subfamily ofMBLs; Pseudomonas aeruginosa [Garcia-Saez 2008]
- also see for EC 3.5.1.97; Acidovorax sp. MR-S7 [Kusada 2017]
- no metallo-beta-lactamase, MBL, in Pseudomonas aeruginosa; Pseudomonas aeruginosa [Falagas 2008]
- ACT-3 (plasmid-encoded class C beta-lactamase); Klebsiella pneumoniae [Chen 2009]
- ALI-1; Aliivibrio salmonicida [Kristiansen 2015]
- Ambler class A beta-lactamase; Mycobacterium tuberculosis [Hugonnet 2007]
- AmpC; Escherichia coli, Aliivibrio fischeri, Morganella morganii, Yersinia frederiksenii, Yersinia intermedia, Shigella flexneri, Acinetobacter baylyi, Proteus mirabilis, Klebsiella sp., Citrobacter freundii, Enterobacter cloacae [Trehan 2001, Weng 2004, Banic 2006, Mittal 2007, Hu 2008a, Beceiro 2007, Bhattacharjee 2008, Ahmed 2008, Eidam 2010, Porres-Osante 2015]
- AmpC beta-lactamase; Acinetobacter pittii, Escherichia coli, Laribacter hongkongensis, Morganella morganii subsp. morganii, Yersinia aldovae, Yersinia ruckeri, Yersinia bercovieri, Yersinia frederiksenii [Beceiro 2004, Doi 2004, Lau 2005, Power 2006, Schiefer 2005, Mammeri 2009]
- AmpC beta-lactamases M19; Morganella morganii subsp. morganii [Power 2006]
- AmpC beta-lactamases M29; Morganella morganii subsp. morganii [Power 2006]
- AmpC beta-lactamases M37; Morganella morganii subsp. morganii [Power 2006]
- AmpC M19; Morganella morganii subsp. morganii [Power 2006]
- AmpC M29; Morganella morganii subsp. morganii [Power 2006]
- AmpC M37; Morganella morganii subsp. morganii [Power 2006]
- AmpC-A; Escherichia coli [Mammeri 2009]
- AmpC-B2; Escherichia coli [Mammeri 2009]
- AmpC-type beta-lactamase; Klebsiella pneumoniae [Chen 2009]
- apo Bacillus cereus 569/H/9 enzyme (metal-free BcII); Bacillus cereus [Badarau 2008]
- apo-BcII; Bacillus cereus [Llarrull 2008]
- B1 metallo-beta-lactamase; Bacillus cereus [Llarrull 2008]
- B3 MBL; Fluoribacter gormanii [Lienard 2007]
- BcII; Bacillus cereus [Llarrull 2008, Badarau 2008]
- BCL-1; Alkalihalobacillus clausii [Girlich 2007]
- BEL-1; Pseudomonas aeruginosa [Poirel 2005a]
- beta-lactamase; Yersinia enterocolitica, Pseudomonas aeruginosa, Bacteria, Klebsiella pneumoniae, Klebsiella aerogenes, Escherichia coli, Shigella sonnei, Burkholderia cenocepacia, Enterobacter cloacae, Citrobacter freundii, Bacillus cereus [de la Prieta 2006, Garza-Ramos 2008, Kim 2009, Mendonca 2008, Perilli 2008, Mammeri 2009, Nagano 2009, Poirel 2009, Leonard 2008, Perumal 2008, Ahmed 2008, Badarau 2008]
- beta-lactamase (AmpC-type plasmid-mediated); Escherichia coli [Wang 2008]
- beta-lactamase A-C (different in substrate specificity, amino acid sequence, mechanistic properties, metal ion requirement); Streptomyces albus [Dideberg 1987]
- beta-lactamase ACT-1; Escherichia coli [Bauvois 2005]
- beta-lactamase Bla-A; Yersinia enterocolitica [Sharma 2006]
- beta-lactamase Bla-B; Yersinia enterocolitica [Sharma 2006]
- beta-lactamase CMY-1; Escherichia coli [Bauvois 2005]
- beta-lactamase CMY-2; Escherichia coli [Bauvois 2005]
- beta-lactamase I-III; Bacillus cereus [Thatcher 1975b]
- beta-lactamase I-III (different in molecular weight, localization, metal ion requirement); Bacillus cereus, Bacillus sp. (in: Bacteria) [Sutton 1987, Conolly 1983, Akiba 1980, Davies 1974]
- beta-lactamase MIR-1; Escherichia coli [Bauvois 2005]
- beta-lactamase OXA-1; Escherichia coli [Perumal 2006]
- beta-lactamase OXA-10; Escherichia coli, plasmid pGEM-T-easy [Perumal 2006, Baurin 2009]
- beta-lactamase P99; Enterobacter cloacae [Perumal 2006]
- beta-lactamase PSE-1; Pseudomonas aeruginosa [Edalucci 2008]
- beta-lactamase YRC-1; Yersinia ruckeri [Mammeri 2006]
- beta-lactamase, class C; Morganella morganii subsp. morganii [Power 2006]
- beta-lactamases CTX-M-25; Escherichia coli [Munday 2004]
- beta-lactamases CTX-M-26; Klebsiella pneumoniae [Munday 2004]
- beta-lactamse A-D; Escherichia coli [Lin 1998]
- beta-lactamse A-D (A,C and D enzymes utilize a nucleophilic serine at the active center which becomes acylated by substrate, B enzymes are metalloenzymes requiring Zn2+ for activity); Staphylococcus aureus, Bacillus cereus [Guo 1999]

References:
[Dideberg 1987] Dideberg, O.; Charlier, P.; Wery, J.P.; Dehottay, P.; Dusart, J.; Erpicum, T.; Frere, J.M.; Ghuysen, J.M. The crystal structure of the beta-lactamase of Streptomyces albus G at 0.3 nm resolution (1987), Biochem. J., 245, 911-913.
[Sutton 1987] Sutton, B.J.; Artymiuk, P.J.; Cordero-Barboa, A.E.; Little, C.; Phillips, D.C.; Waley, S.G. An X-ray-crystallographic study of beta-lactamase II from Bacillus cereus at 0.35 nm resolution (1987), Biochem. J., 248, 181-188.
[Conolly 1983] Conolly, A.K.; Waley, S.G. Characterization of the membrane beta-lactamase in Bacillus cereus 569/H/9 (1983), Biochemistry, 22, 4647-4651.
[Akiba 1980] Akiba, T.; Horikoshi, K. A further separation and some properties of beta-lactamase I (1980), Agric. Biol. Chem., 44, 2741-2742.
[Thatcher 1975b] Thatcher, D.R. beta-Lactamase (Bacillus cereus) (1975), Methods Enzymol., 43, 640-652.
[Furth 1975] Furth, A.J. Purification and properties of a constitutive beta-lactamase from Pseudomonas aeruginosa strain Dalgleish (1975), Biochim. Biophys. Acta, 377, 431-443.
[Davies 1974] Davies, R.B.; Abrahym, E.P. Separation, purification and properties of beta-lactamase I and beta-lactamase II from Bacillus cereus 569/H/9 (1974), Biochem. J., 143, 115-127.
[Guo 1999] Guo, F.; Huynh, J.; Dmitrienko, G.I.; Viswanatha, T.; Clarke, A.J. The role of the non-conserved residue at position 104 of class A beta-lactamases in susceptibility to mechanism-based inhibitors (1999), Biochim. Biophys. Acta, 1431, 132-147.
[Lin 1998] Lin, S.; Thomas, M.; Shlaes, D.M.; Rudin, S.D.; Knox, J.R.; Anderson, V.; Bonomo, R.A. Kinetic analysis of an inhibitor-resistant variant of the OHIO-1 beta-lactamase, an SHV-family class A enzyme (1998), Biochem. J., 333, 395-400.
[Zygmunt 1992] Zygmunt, D.J.; Stratton, C.W.; Kernodle, D.S. Characterization of four beta-lactamases produced by Straphylococcus aureus (1992), Antimicrob. Agents Chemother., 36, 440-445.
[Lim 2001] Lim, D.; Sanschagrin, F.; Passmore, L.; De Castro, L.; Levesque, R.C.; Strynadka, N.C. Insights into the molecular basis for the carbenicillinase activity of PSE-4 beta-lactamase from crystallographic and kinetic studies (2001), Biochemistry, 40, 395-402.
[Trehan 2001] Trehan, I.; Beadle, B.M.; Shoichet, B.K. Inhibition of AmpC beta-lactamase through a destabilizing interaction in the active site (2001), Biochemistry, 40, 7992-7999.
[Denny 2002] Denny, B.J.; Lambert, P.A.; West, P.W.J. The flavonoid galangin inhibits the L1 metallo-beta-lactamase from Stenotrophomonas maltophilia (2002), FEMS Microbiol. Lett., 208, 21-24.
[Garrity 2004] Garrity, J.D.; Carenbauer, A.L.; Herron, L.R.; Crowder, M.W. Metal binding Asp-120 in metallo-beta-lactamase L1 from Stenotrophomonas maltophilia plays a crucial role in catalysis (2004), J. Biol. Chem., 279, 920-927.
[Huang 2003] Huang, W.; Beharry, Z.; Zhang, Z.; Palzkill, T. A broad-spectrum peptide inhibitor of beta-lactamase identified using phage display and peptide arrays (2003), Protein Eng., 16, 853-860.
[Lawung 2001] Lawung, R.; Prachayasittikul, V.; Bulow, L. Purification and characterization of a beta-lactamase from Haemophilus ducreyi in Escherichia coli (2001), Protein Expr. Purif., 23, 151-158.
[Taylor 1997] Taylor, S.C. Development of an immobilised lactamase resolution process for the (+)-gamma-lactam and the ring-opened (-)-amino acid (1997), Chirality Ind., 2, 187-188.
[Taylor 1990] Taylor, S.J.C.; Sutherland, A.G.; Lee, C.; Wisdom, R.; Thomas, S.; Roberts, S.M.; Evans, C. Chemoenzymatic synthesis of (-)carbovir utilizing a whole cell catalyzed resolution of a 2-azabicyclo[2.2.1]hept-5-en-3-one (1990), J. Chem. Soc. Chem. Commun., 1990, 1120-1121.
[Lee 2004] Lee, S.J.; Kim, J.Y.; Jung, H.I.; Suh, P.G.; Lee, H.S.; Lee, S.H.; Cha, S.S. Crystallization and preliminary X-ray crystallographic analyses of CMY-1 and CMY-10, plasmidic class C beta-lactamases with extended substrate spectrum (2004), Acta Crystallogr. Sect. D, 60, 382-384.
[Beceiro 2004] Beceiro, A.; Dominguez, L.; Ribera, A.; Vila, J.; Molina, F.; Villanueva, R.; Eiros, J.M.; Bou, G. Molecular characterization of the gene encoding a new AmpC beta-lactamase in a clinical strain of acinetobacter genomic species 3 (2004), Antimicrob. Agents Chemother., 48, 1374-1378.
[Doi 2004] Doi, Y.; Wachino, J.; Ishiguro, M.; Kurokawa, H.; Yamane, K.; Shibata, N.; Shibayama, K.; Yokoyama, K.; Kato, H.; Yagi, T.; Arakawa, Y. Inhibitor-sensitive AmpC beta-lactamase variant produced by an Escherichia coli clinical isolate resistant to oxyiminocephalosporins and cephamycins (2004), Antimicrob. Agents Chemother., 48, 2652-2658.
[Munday 2004] Munday, C.J.; Boyd, D.A.; Brenwald, N.; Miller, M.; Andrews, J.M.; Wise, R.; Mulvey, M.R.; Hawkey, P.M. Molecular and kinetic comparison of the novel extended-spectrum beta-lactamases CTX-M-25 and CTX-M-26 (2004), Antimicrob. Agents Chemother., 48, 4829-4834.
[Lau 2005] Lau, S.K.; Ho, P.L.; Li, M.W.; Tsoi, H.W.; Yung, R.W.; Woo, P.C.; Yuen, K.Y. Cloning and characterization of a chromosomal class C beta-lactamase and its regulatory gene in Laribacter hongkongensis (2005), Antimicrob. Agents Chemother., 49, 1957-1964.
[Poirel 2005a] Poirel, L.; Brinas, L.; Verlinde, A.; Ide, L.; Nordmann, P. BEL-1, a novel clavulanic acid-inhibited extended-spectrum beta-lactamase, and the class 1 integron In120 in Pseudomonas aeruginosa (2005), Antimicrob. Agents Chemother., 49, 3743-3748.
[Bauvois 2005] Bauvois, C.; Ibuka, A.S.; Celso, A.; Alba, J.; Ishii, Y.; Frere, J.M.; Galleni, M. Kinetic properties of four plasmid-mediated AmpC beta-lactamases (2005), Antimicrob. Agents Chemother., 49, 4240-4246.
[Sauvage 2006] Sauvage, E.; Fonze, E.; Quinting, B.; Galleni, M.; Frere, J.M.; Charlier, P. Crystal structure of the Mycobacterium fortuitum class A beta-lactamase: structural basis for broad substrate specificity (2006), Antimicrob. Agents Chemother., 50, 2516-2521.
[Voha 2006] Voha, C.; Docquier, J.D.; Rossolini, G.M.; Fosse, T. Genetic and biochemical characterization of FUS-1 (OXA-85), a narrow-spectrum class D beta-lactamase from Fusobacterium nucleatum subsp. polymorphum (2006), Antimicrob. Agents Chemother., 50, 2673-2679.
[Wang 2006] Wang, F.; Cassidy, C.; Sacchettini, J.C. Crystal structure and activity studies of the Mycobacterium tuberculosis beta-lactamase reveal its critical role in resistance to beta-lactam antibiotics (2006), Antimicrob. Agents Chemother., 50, 2762-2771.
[Power 2006] Power, P.; Galleni, M.; Ayala, J.A.; Gutkind, G. Biochemical and molecular characterization of three new variants of AmpC beta-lactamases from Morganella morganii (2006), Antimicrob. Agents Chemother., 50, 962-967.
[Weng 2004] Weng, S.F.; Chao, Y.F.; Lin, J.W. Identification and characteristic analysis of the ampC gene encoding beta-lactamase from Vibrio fischeri (2004), Biochem. Biophys. Res. Commun., 314, 838-843.
[Sharma 2006] Sharma, S.; Mittal, S.; Mallik, S.; Virdi, J.S. Molecular characterization of beta-lactamase genes blaA and blaB of Yersinia enterocolitica biovar 1A (2006), FEMS Microbiol. Lett., 257, 319-327.
[Mammeri 2006] Mammeri, H.; Poirel, L.; Nazik, H.; Nordmann, P. Cloning and functional characterization of the ambler class C beta-lactamase of Yersinia ruckeri (2006), FEMS Microbiol. Lett., 257, 57-62.
[Schiefer 2005] Schiefer, A.M.; Wiegand, I.; Sherwood, K.J.; Wiedemann, B.; Stock, I. Biochemical and genetic characterization of the beta-lactamases of Y. aldovae, Y. bercovieri, Y. frederiksenii and "Y. ruckeri" strains (2005), Int. J. Antimicrob. Agents, 25, 496-500.
[de la Prieta 2006] de la Prieta, M.C.; Francia, M.V.; Seoane, A.; Lobo, J.M. Characterization of defective beta-lactamase genes in Yersinia enterocolitica (2006), J. Antimicrob. Chemother., 58, 661-664.
[Black 2005] Black, J.A.; Thomson, K.S.; Buynak, J.D.; Pitout, J.D. Evaluation of beta-lactamase inhibitors in disk tests for detection of plasmid-mediated AmpC beta-lactamases in well-characterized clinical strains of Klebsiella spp (2005), J. Clin. Microbiol., 43, 4168-4171.
[Perumal 2006] Perumal, S.K.; Pratt, R.F. Synthesis and evaluation of ketophosph(on)ates as beta-lactamase inhibitors (2006), J. Org. Chem., 71, 4778-4785.
[Perilli 2006] Perilli, M.; Caporale, B.; Celenza, G.; Pellegrini, C.; Docquier, J.D.; Mezzatesta, M.; Rossolini, G.M.; Stefani, S.; Amicosante, G. Identification and characterization of a new metallo-beta-lactamase, IND-5, from a clinical isolate of Chryseobacterium indologenes (2006), Antimicrob. Agents Chemother., 51, 2988-2990.
[Girlich 2007] Girlich, D. ; Leclercq, R. ; Naas, T.; Nordmanni, P. Molecular and biochemical characterization of the chromosome-encoded class A beta-lactamase BCL-1 from Bacillus clausii (2007), Antimicrob. Agents Chemother., 51, 4009-4014.
[Fonseca 2007] Fonseca, F.; Sarmento, A.C.; Henriques, I.; Samyn, B.; van Beeumen, J.; Domingues,P.; Domingues, M.R.; Saavedra, M.J.; and Correia, A. Biochemical characterization of SFC-1, a class A carbapenem-hydrolyzing beta-lactamase (2007), Antimicrob. Agents Chemother., 51, 4512-4514.
[Meziane-Cherif 2008] Meziane-Cherif, D.; Lambert, T.; Dupechez, M.; Courvalin, P.; Galimand, M. Genetic and biochemical characterization of OXA-63, a new class D beta lactamase from Brachyspira pilosicoli BM4442 (2008), Antimicrob. Agents Chemother., 52, 1264-1268.
[Doi 2008] Doi, Y.; Poirel, L.; Paterson, D.L.; Nordmann, P. Characterization of a naturally occurring class D beta-lactamase from Achromobacter xylosoxidans (2008), Antimicrob. Agents Chemother., 52, 1952-1956.
[Marchiaro 2007] Marchiaro, P.; Tomatis, P.E.; Mussi, M.A.; Pasteran, F.; Viale, A.M; Limansky, A.S.; Vila, A.J. Biochemical characterization of metallo-beta-lactamase VIM-11 from a Pseudomonas aeruginosa clinical strain (2007), Antimicrob. Agents Chemother., 52, 2250-2252.
[Banic 2006] Banic, S. Detection of bacterial strains producing sulbactam- or tazobactam-sensitive beta-lactamases by the use of disks containing the inhibitors alone instead of combining them with antibiotics (2006), APMIS, 114, 3-9.
[Hugonnet 2007] Hugonnet, J.E.; Blanchard, J.S. Irreversible inhibition of the Mycobacterium tuberculosis beta-lactamase by clavulanate (2007), Biochemistry, 46, 11998-12004.
[Kontou 2007] Kontou, M.; Pournaras, S.; Kristo, I.; Ikonomidis, A.; Maniatis, A.N.; Stathopoulos, C. Molecular cloning and biochemical characterization of VIM-12, a novel hybrid VIM-1/VIM-2 metallo-beta-lactamase from a Klebsiella pneumoniae clinical isolate, reveal atypical substrate specificity (2007), Biochemistry, 46, 13170-13178.
[Lienard 2007] Lienard, B.M.; Horsfall, L.E.; Galleni, M.; Frere, J.M.; Schofield, C.J. Inhibitors of the FEZ-1 metallo-beta-lactamase (2007), Bioorg. Med. Chem. Lett., 17, 964-968.
[Mittal 2007] Mittal, S.; Mallik, S.; Sharma, S.;Virdi, J.S. Characteristics of beta-lactamases and their genes (blaA and blaB) in Yersinia intermedia and Y. frederiksenii (2007), BMC Microbiol., 7, 25.
[Bae 2007] Bae, I.K.; Lee, Y-N.; Jeong, S.H.; Hong, S.G.; Lee, J.H.; Lee, S.H.; Kim, H.J.; Youn, H. Genetic and biochemical characterization of GES-5, an extended-spectrum class A beta-lactamase from Klebsiella pneumoniae (2007), Diagn. Microbiol. Infect. Dis., 58, 465-468.
[Hu 2008a] Hu, G.-Z.; Chen, H.-Y.; Si, H.-B.; Deng, L.-X.; Wei, Z.-Y.; Yuan, L.; Kuang, X.-H. Phenotypic and molecular characterization of TEM-116 extended-spectrum beta-lactamase produced by a Shigella flexneri clinical isolate from chickens (2008), FEMS Microbiol. Lett., 279, 162-166.
[Ishii 2007] Ishii, Y.; Galleni, M.; Ma, L.; Frere, J.-M.; Yamaguchi, K. Biochemical characterisation of the CTX-M-14 beta-lactamase (2007), Int. J. Antimicrob. Agents, 29, 159-164.
[Rodriguez 2007] Rodriguez, M.M.; Power, P.; Bauvois, C.; Di Conza, J.; Ayala, J.A.; Galleni, M.; Gutkind, G. Characterisation of KLUA-9, a beta-lactamase from extended-spectrum cephalosporin-susceptible Kluyvera ascorbata, and genetic organisation of blaKLUA-9 (2007), Int. J. Antimicrob. Agents, 29, 332-337.
[Beceiro 2007] Beceiro, A.; Perez-Llarena, F.-J.; Perez, A.; Tomas, M.; Fernandez, A.; Mallo, S.; Villanueva, R.; Bou, G. Molecular characterization of the gene encoding a new AmpC beta-lactamase in Acinetobacter baylyi (2007), J. Antimicrob. Chemother., 59, 996-1000.
[Bhattacharjee 2008] Bhattacharjee, A.; Sen, M.R.; Prakash, P.; Anupurba, S. Role of beta-lactamase inhibitors in enterobacterial isolates producing extended-spectrum beta-lactamases (2008), J. Antimicrob. Chemother., 61, 309-314.
[Nauton 2008] Nauton, L.; Kahn, R.; Garau, G.; Hernandez, J.F.; Dideberg, O. Structural insights into the design of inhibitors for the L1 metallo-beta-lactamase from Stenotrophomonas maltophilia (2008), J. Mol. Biol., 375, 257-269.
[de Castillo 2006] de Castillo, M.C.; Islas, M.I.; de Nader, O.M.; de Ruiz-Holgado, A.P. Purification and characterization of beta-lactamase from Neisseria gonorrhoeae from clinical samples (2006), Rev. Latinoam. Microbiol., 43, 70-75.
[Garza-Ramos 2008] Garza-Ramos, U.; Morfin-Otero, R.; Sader, H.S.; Jones, R.N.; Hernández, E.; Rodriguez-Noriega, E.; Sanchez, A.; Carrillo, B.; Esparza-Ahumada, S.; Silva-Sanchez, J. Metallo-beta-lactamase gene bla(IMP-15) in a class 1 integron, In95, from Pseudomonas aeruginosa clinical isolates from a hospital in Mexico (2008), Antimicrob. Agents Chemother., 52, 2943-2946.
[Edalucci 2008] Edalucci, E.; Spinelli, R.; Dolzani, L.; Riccio, M.L.; Dubois, V.; Tonin, E.A.; Rossolini, G.M.; Lagatolla, C. Acquisition of different carbapenem resistance mechanisms by an epidemic clonal lineage of Pseudomonas aeruginosa (2008), Clin. Microbiol. Infect., 14, 88-90.
[Falagas 2008] Falagas, M.E.; Kanellopoulou, M.D.; Karageorgopoulos, D.E.; Dimopoulos, G.; Rafailidis, P.I.; Skarmoutsou, N.D.; Papafrangas, E.A. Antimicrobial susceptibility of multidrug-resistant Gram negative bacteria to fosfomycin (2008), Eur. J. Clin. Microbiol. Infect. Dis., 27, 439-443.
[Koh 2008] Koh, T.H.; Yamaguchi, K.; Ishii, Y. Characterisation of the metallo-beta-lactamase VIM-6 and its genetic support (2008), Int. J. Antimicrob. Agents, 32, 446-449.
[Picao 2008] Picao, R.C.; Andrade, S.S.; Nicoletti, A.G.; Campana, E.H.; Moraes, G.C.; Mendes, R.E.; Gales, A.C. Metallo-beta-Lactamase detection: comparative evaluation of double-disk synergy versus combined disk tests for IMP, GIM, SIM, SPM or VIM-producing isolates (2008), J. Clin. Microbiol., 46, 2028-2037.
[Garcia-Saez 2008] Garcia-Saez, I.; Docquier, J.D.; Rossolini, G.M.; Dideberg, O. The three-dimensional structure of VIM-2, a Zn-beta-lactamase from Pseudomonas aeruginosa in its reduced and oxidised form (2008), J. Mol. Biol., 375, 604-611.
[Kim 2009] Kim, S.; Joo, S.; Yoon, S.; Kim, S.; Moon, J.; Ryu, Y.; Kim, K.K.; Kim, T.D. Purification, crystallization and preliminary crystallographic analysis of Est-Y29: a novel oligomeric beta-lactamase (2009), Acta Crystallogr. Sect. F, 65, 310-312.
[Mendonca 2008] Mendonca, N.; Manageiro, V.; Bonnet, R.; Canica, M. Biochemical characterization of SHV-55, an extended-spectrum class a beta -lactamase from Klebsiella pneumoniae (2008), Antimicrob. Agents Chemother., 52, 1897-1898.
[Stoczko 2008] Stoczko, M.; Frere, J.; Rossolini, G.M.; Docquier, J. Functional diversity among metallo-beta -lactamases: characterization of the CAR-1 enzyme of Erwinia carotovora (2008), Antimicrob. Agents Chemother., 52, 2473-2479.
[Samuelsen 2008b] Samuelsen, O.; Castanheira, M.; Walsh, T.R.; Spencer, J. Kinetic characterization of VIM-7, a divergent member of the VIM metallo-beta -lactamase family (2008), Antimicrob. Agents Chemother., 52, 2905-2908.
[Perilli 2008] Perilli, M.; Celenza, G.; De Santis, F.; Pellegrini, C.; Forcella, C.; Rossolini, G.M.; Stefani, S.; Amicosante, G. E240V substitution increases catalytic efficiency toward ceftazidime in a new natural TEM-type extended-spectrum beta -lactamase, TEM-149, from Enterobacter aerogenes and Serratia marcescens clinical isolates (2008), Antimicrob. Agents Chemother., 52, 915-919.
[Mammeri 2009] Mammeri, H.; Galleni, M.; Nordmann, P. Role of the Ser-287-Asn replacement in the hydrolysis spectrum extension of AmpC beta -lactamases in Escherichia coli (2009), Antimicrob. Agents Chemother., 53, 323-326.
[Nagano 2009] Nagano, Y.; Nagano, N.; Wachino, J.; Ishikawa, K.; Arakawa, Y. Novel chimeric beta -lactamase CTX-M-64, a hybrid of CTX-M-15-like and CTX-M-14 beta -lactamases, found in a Shigella sonnei strain resistant to various oxyimino-cephalosporins, including ceftazidime (2009), Antimicrob. Agents Chemother., 53, 69-74.
[Poirel 2009] Poirel, L.; Rodriguez-Martinez, J.; Plesiat, P.; Nordmann, P. Naturally occurring class A beta -lactamases from the Burkholderia cepacia complex (2009), Antimicrob. Agents Chemother., 53, 876-882.
[Leonard 2008] Leonard, D.A.; Hujer, A.M.; Smith, B.A.; Schneider, K.D.; Bethel, C.R.; Hujer, K.M.; Bonomo, R.A. The role of OXA-1 beta -lactamase Asp66 in the stabilization of the active-site carbamate group and in substrate turnover (2008), Biochem. J., 410, 455-462.
[Perumal 2008] Perumal, S.K.; Adediran, S.A.; Pratt, R.F. beta -Ketophosphonates as beta -lactamase inhibitors: Intramolecular cooperativity between the hydrophobic subsites of a class D beta -lactamase (2008), Bioorg. Med. Chem., 16, 6987-6994.
[Wang 2008] Wang, Q.; Cheng, J.; Chen, Y.; Ye, Y.; Li, J.; Zhang, X. Characterization of a novel AmpC-type plasmid-mediated beta -lactamase from an Escherichia coli strain isolated in China (2008), Curr. Microbiol., 57, 558-563.
[Ahmed 2008] Ahmed, A.M.; Shimamoto, T. Emergence of a cefepime- and cefpirome-resistant Citrobacter freundii clinical isolate harbouring a novel chromosomally encoded AmpC beta -lactamase, CMY-37 (2008), Int. J. Antimicrob. Agents, 32, 256-261.
[Chen 2009] Chen, Y.; Cheng, J.; Wang, Q.; Ye, Y.; Li, J.; Zhang, X. ACT-3, a novel plasmid-encoded class C beta -lactamase in a Klebsiella pneumoniae isolate from China (2009), Int. J. Antimicrob. Agents, 33, 95-96.
[Llarrull 2008] Llarrull, L.I.; Tioni, M.F.; Vila, A.J. Metal Content and Localization during Turnover in B. cereus Metallo-beta -lactamase (2008), J. Am. Chem. Soc., 130, 15842-15851.
[Sharma 2008] Sharma, N.; Hu, Z.; Crowder, M.W.; Bennett, B. Conformational changes in the metallo-beta -lactamase ImiS during the catalytic reaction: An EPR spectrokinetic study of Co(II)-spin label interactions (2008), J. Am. Chem. Soc., 130, 8215-8222.
[Perez-Llarena 2008] Perez-Llarena, F.J.; Cartelle, M.; Mallo, S.; Beceiro, A.; Perez, A.; Villanueva, R.; Romero, A.; Bonnet, R.; Bou, G. Structure-function studies of arginine at position 276 in CTX-M beta -lactamases (2008), J. Antimicrob. Chemother., 61, 792-797.
[Badarau 2008] Badarau, A.; Page, M.I. Loss of enzyme activity during turnover of the Bacillus cereus beta -lactamase catalyzed hydrolysis of beta -lactams due to loss of zinc ion (2008), J. Biol. Inorg. Chem., 13, 919-928.
[Baurin 2009] Baurin, S.; Vercheval, L.; Bouillenne, F.; Falzone, C.; Brans, A.; Jacquamet, L.; Ferrer, J.L.; Sauvage, E.; Dehareng, D.; Frere, J.M.; Charlier, P.; Galleni, M.; Kerff, F. Critical role of tryptophan 154 for the activity and stability of class D beta-lactamases (2009), Biochemistry, 48, 11252-11263.
[Schlesinger 2011] Schlesinger, S.R.; Kim, S.G.; Lee, J.S.; Kim, S.K. Purification development and characterization of the zinc-dependent metallo-beta-lactamase from Bacillus anthracis (2011), Biotechnol. Lett., 33, 1417-1422.
[Eidam 2010] Eidam, O.; Romagnoli, C.; Caselli, E.; Babaoglu, K.; Pohlhaus, D.T.; Karpiak, J.; Bonnet, R.; Shoichet, B.K.; Prati, F. Design, synthesis, crystal structures, and antimicrobial activity of sulfonamide boronic acids as beta-lactamase inhibitors (2010), J. Med. Chem., 53, 7852-7863.
[Wachino 2012] Wachino, J.; Yamaguchi, Y.; Mori, S.; Yamagata, Y.; Arakawa, Y.; Shibayama, K. Crystallization and preliminary X-ray analysis of the subclass B3 metallo-beta-lactamase SMB-1 that confers carbapenem resistance (2012), Acta Crystallogr. Sect. F, 68, 343-346.
[Oguri 2014] Oguri, T.; Furuyama, T.; Okuno, T.; Ishii, Y.; Tateda, K.; Bonomo, R.A.; Shimizu-Ibuka, A. Crystal structure of Mox-1, a unique plasmid-mediated class C beta-lactamase with hydrolytic activity towards moxalactam (2014), Antimicrob. Agents Chemother., 58, 3914-3920.
[Borgianni 2015] Borgianni, L.; De Luca, F.; Thaller, M.C.; Chong, Y.; Rossolini, G.M.; Docquier, J.D. Biochemical characterization of the POM-1 metallo-beta-lactamase from Pseudomonas otitidis (2015), Antimicrob. Agents Chemother., 59, 1755-1758.
[Hazra 2014] Hazra, S.; Xu, H.; Blanchard, J.S. Tebipenem, a new carbapenem antibiotic, is a slow substrate that inhibits the beta-lactamase from Mycobacterium tuberculosis (2014), Biochemistry, 53, 3671-3678.
[Aitha 2014] Aitha, M.; Marts, A.R.; Bergstrom, A.; Moeller, A.J.; Moritz, L.; Turner, L.; Nix, J.C.; Bonomo, R.A.; Page, R.C.; Tierney, D.L.; Crowder, M.W. Biochemical, mechanistic, and spectroscopic characterization of metallo-beta-lactamase VIM-2 (2014), Biochemistry, 53, 7321-7331.
[Yamaguchi 2015] Yamaguchi, Y.; Matsueda, S.; Matsunaga, K.; Takashio, N.; Toma-Fukai, S.; Yamagata, Y.; Shibata, N.; Wachino, J.; Shibayama, K.; Arakawa, Y.; Kurosaki, H. Crystal structure of IMP-2 metallo-beta-lactamase from Acinetobacter spp.: comparison of active-site loop structures between IMP-1 and IMP-2 (2015), Biol. Pharm. Bull., 38, 96-101.
[Dubee 2015] Dubee, V.; Bernut, A.; Cortes, M.; Lesne, T.; Dorchene, D.; Lefebvre, A.L.; Hugonnet, J.E.; Gutmann, L.; Mainardi, J.L.; Herrmann, J.L.; Gaillard, J.L.; Kremer, L.; Arthur, M. beta-Lactamase inhibition by avibactam in Mycobacterium abscessus (2015), J. Antimicrob. Chemother., 70, 1051-1058.
[Makena 2015] Makena, A.; Brem, J.; Pfeffer, I.; Geffen, R.E.; Wilkins, S.E.; Tarhonskaya, H.; Flashman, E.; Phee, L.M.; Wareham, D.W.; Schofield, C.J. Biochemical characterization of New Delhi metallo-beta-lactamase variants reveals differences in protein stability (2015), J. Antimicrob. Chemother., 70, 463-469.
[Kristiansen 2015] Kristiansen, A.; Grgic, M.; Altermark, B.; Leiros, I. Properties and distribution of a metallo-beta-lactamase (ALI-1) from the fish pathogen Aliivibrio salmonicida LFI1238 (2015), J. Antimicrob. Chemother., 70, 766-772.
[Khan 2014] Khan, A.; Faheem, M.; Danishuddin, M.; Khan, A.U. Evaluation of inhibitory action of novel non beta-lactam inhibitor against Klebsiella pneumoniae carbapenemase (KPC-2) (2014), PLoS ONE, 9, e108246.
[Cha 2016] Cha, S.S.; An, Y.J. Crystal structure of EstSRT1, a family VIII carboxylesterase displaying hydrolytic activity toward oxyimino cephalosporins (2016), Biochem. Biophys. Res. Commun., 478, 818-824 .
[Kusada 2017] Kusada, H.; Tamaki, H.; Kamagata, Y.; Hanada, S.; Kimura, N. A novel quorum-quenching N-acylhomoserine lactone acylase from Acidovorax sp. strain MR-S7 mediates antibiotic resistance (2017), Appl. Environ. Microbiol., 83, e00080-17 .
[White 2019] White, D.S.; Choy, C.J.; Moural, T.W.; Martin, S.E.; Wang, J.; Gargaro, S.; Kang, C.; Berkman, C.E. Bis(benzoyl) phosphate inactivators of beta-lactamase C from Mtb (2019), Bioorg. Med. Chem. Lett., 29, 2116-2118 .
[Kumar 2018] Kumar, G.; Biswal, S.; Nathan, S.; Ghosh, A.S. Glutamate residues at positions 162 and 164 influence the beta-lactamase activity of SHV-14 obtained from Klebsiella pneumoniae (2018), FEMS Microbiol. Lett., 365, fnx259 .
[Kumar 2019] Kumar, G.; Issa, B.; Biswal, S.; Jain, D.; Bhattacharjee, A.; Ghosh, A.S. Glutamic acid at position 152 and serine at position 191 are the key residues required for the metallo-beta-lactamase activity of NDM-7 (2019), Int. J. Antimicrob. Agents, 55, 105824 .
[Avci 2016] Avci, F.G.; Altinisik, F.E.; Vardar Ulu, D.; Ozkirimli Olmez, E.; Sariyar Akbulut, B. An evolutionarily conserved allosteric site modulates beta-lactamase activity (2016), J. Enzyme Inhib. Med. Chem., 31, 33-40 .
[Porres-Osante 2015] Porres-Osante, N.; Saenz, Y.; Somalo, S.; Torres, C. Characterization of beta-lactamases in faecal Enterobacteriaceae recovered from healthy humans in Spain focusing on AmpC polymorphisms (2015), Microb. Ecol., 70, 132-140 .
[Bansal 2017] Bansal, A.; Kar, D.; Pandey, S.D.; Matcha, A.; Kumar, N.G.; Nathan, S.; Ghosh, A.S. A tyrosine residue along with a glutamic acid of the omega-like loop governs the beta-lactamase activity of MSMEG_4455 in Mycobacterium smegmatis (2017), Protein J., 36, 220-227 .